MNXR157533: GcvH-L complex ADP ribosylation

Reaction: N-Lipoyl ADP-ribose gcvh-L protein + nicotinamide = N-Lipoyl gcvh-L protein + NAD(+)
Not balanced or not checked.
Compounds:
- N-Lipoyl ADP-ribose gcvh-L protein (MNXM1093002; biggM:gcvHL_ADPr)
- nicotinamide (MNXM216; chebi:17154), C6H6N2O, charge 0, SMILES NC(=O)C1=CC=CN=C1
- N-Lipoyl gcvh-L protein (MNXM1093004; biggM:gcvHL_nhLA)
- NAD(+) (MNXM8; chebi:57540), C21H26N7O14P2, charge -1, SMILES NC(=O)C1=CC=C[N+]([C@@H]2O[C@H](COP(=O)([O-])OP(=O)([O-])OC[C@H]3O[C@@H](N4C=NC5=C4N=CN=C5N)[C@H](O)[C@@H]3O)[C@@H](O)[C@H]2O)=C1

The same reaction in each source database:
- BiGG GCVHADPr (GcvH-L complex ADP ribosylation): Nicotinamide + N-Lipoyl ADP-ribose gcvh-L protein = Nicotinamide adenine dinucleotide + N-Lipoyl gcvh-L protein
